Automatic matches of the figure's words to Homo sapiens gene names (unchecked): SRC, SP1, ELK1, FLT1

Caption: (A) Estrogen biogenesis, and its metabolism. The male hormones, androstenedione, and testosterone are converted by aromatase to estrone (E1) and estradiol (E2). Estrone is converted to 16α-hidroxy-estrone. The estradiol is converted to 2-hidroxy-estradiol (2-OH-E2) or to 4-hydroxy-estradiol (4-OH-E2). The 2-OH-E2 can be further metabolized to 2-methyl-estradiol. The 4-OH-E3 is also converted to 4-methyl-estradiol (4-ME-E2). The 4-OH-E2 can also interact with quinone, giving rise to the 4-hidroxy-quinones. (B) The signaling pathways initiated by estrogen interaction with its receptor. The ERα interaction with estrogen leads to the activation of several pathways. The RAS-RAF-MEK-MAPK pathway activates: JNK, p38, and ERK1/2 pathways. The JNK activates the Sp1, and c-JUN transcription factors. P38 leads to the activation of c-FOS and ERK1/2 to activation of ELK1. The estrogen receptor also interacts with GRB2/SOS/SRC/SHO, leading to the activation of PI3K-IKK, and the NFκB transcription factor. The PI3K activates AKT leading to the activation of the anti-apoptotic factor BCL-2, and the production of nitric oxide. The ERα can translocate to the cytoplasm or to the nucleus. In the cytoplasm, it interacts with MNAR-PELP1, and stimulates the activation of cyclin D. In the nucleus, ERα interacts with p53 and the DNA, leading to the up-regulation of survivin gene, Fms related tyrosine kinase 1-FLT1, and the down-regulation of p21. The 3D structure of proteins was taken from the RCSB-PDB database (https://www.rcsb.org/).
Paper: Molecular Links between Central Obesity and Breast Cancer. Alina-Andreea Zimta, et al. Int J Mol Sci. 2019 Nov;20(21):5364. PMC6862548, F2
Pathway figure: Estrogen biogenesis, and its metabolism
